MNXR156679: Exchange reaction for AM1c4N9-cyclosporine in bile

Reaction: AM1c4N9 (cyclosporine) (MNXM744609) [side 1] = AM1c4N9 (cyclosporine) (MNXM744609) [side 2]
Mass and charge balanced. Transport between compartments.
Compounds:
- AM1c4N9 (cyclosporine) (MNXM744609; biggM:am1c4n9cs), C61H109N11O14, charge 0, SMILES CCCC1C(=O)NC(C(C)C)C(=O)N(C)C(CC(C)C)C(=O)NC(C)C(=O)NC(C)C(=O)N(C)C(CC(C)CO)C(=O)N(C)C(CC(C)C)C(=O)N(C)C(C(C)C)C(=O)N(C)C(C2OC(CCO)CC2C)C(=O)NC(CC)C(=O)N(C)CC(=O)N1C

The same reaction in each source database:
- BiGG EX_am1c4n9cs_e (Exchange reaction for AM1c4N9-cyclosporine in bile): AM1c4N9 (cyclosporine) [model boundary] = AM1c4N9 (cyclosporine) [extracellular]
